Pathway figure: Identification of 14-3-3 epsilon as a regulator of the neural apoptotic pathway for chronic-stress-induced depression
Paper: Identification of 14-3-3 epsilon as a regulator of the neural apoptotic pathway for chronic-stress-induced depression. Yan Zhao, et al. iScience. 2021 Feb 19;24(2):102043. PMC7840470, F5
Candidate Homo sapiens genes, from OCR of the figure and alias matching: BAX, PIK3CA, PIK3CG, PIK3R3, PIK3R4, PIK3CB, PIK3CD, PIK3R5, PIK3R6, AKT2, AKT3, AKT1, BCL2, BAD, NTRK2, CASP3

Caption: Proposed signaling pathway for 14-3-3ε as a regulator in chronic stress-induced depression(A) FC-A (red) binds to a solvent-exposed hydrophobic pocket created by the docking of a client motif (yellow); for example the phosphorylated S112 and S136 sites of Bad, within the 14-3-3 binding groove (green), simultaneously stabilizes both proteins (generated with PDB: 1O9F).(B) The hypothesized molecular mechanism underlying the antidepressant-like effect of FC-A in the VLO of Dep mice. Chronic stress induces downregulation of TrkB/PI3K/Akt signaling pathway and alters the expression of 14-3-3ε, leading to the activation of Bad-mediated mitochondrial apoptotic signaling. Treatment with FC-A promotes the stabilization of 14-3-3ε:Bad complex and therefore prevents neuronal apoptotic signaling in the in the VLO and relieves depressive-like behaviors following CUMS.
